Organism: Pseudomonas aeruginosa (strain UCBPP-PA14)

Sub-pathway: XMP from xanthine
Step 1 of 1: Xanthine phosphoribosyltransferase, gene xpt (PA14_69940), UniProt Q02E64, EC 2.4.2.22
  XMP + diphosphate = xanthine + 5-phospho-alpha-D-ribose 1-diphosphate [RHEA:10800]
  Location: Cytoplasm
  Function: Converts the preformed base xanthine, a product of nucleic acid breakdown, to xanthosine 5'-monophosphate (XMP), so it can be reused for RNA or DNA synthesis.
  Evidence for the pathway: by sequence model

Pathway: XMP biosynthesis via salvage pathway (purine metabolism) in Pseudomonas aeruginosa (strain UCBPP-PA14).
